Organism: Citrus maxima (Pomelo) (Citrus grandis)

Sub-pathway: isocitrate from oxaloacetate
Step 1 of 2: Citrate synthase, mitochondrial, gene CIT, UniProt P49298, EC 2.3.3.16
  oxaloacetate + acetyl-CoA + H2O = citrate + CoA + H(+) [RHEA:16845]
  Location: Mitochondrion matrix

Pathway: tricarboxylic acid cycle (carbohydrate metabolism) in Citrus maxima (Pomelo) (Citrus grandis).
